Text mining of the figure suggests these Homo sapiens genes: TFPI, APC, PLG

Caption: Gradient of total estrogenicity of various hormonal combinations used in contraception and hormone therapy. This figure schematically integrates the procoagulant and anticoagulant pathways impacted by estrogen-containing therapies (top panel) with the corresponding gradient of total estrogenicity associated with various hormonal combinations (bottom panel). Estrogens modulate multiple hemostatic factors, including increased synthesis of procoagulant proteins (eg, fibrinogen, factors VII, VIII, IX, X), decreased anticoagulant activity (eg, protein S, TFPI), and reduced fibrinolysis, ultimately promoting thrombin generation and fibrin clot formation. The intensity of these effects correlates with the overall estrogenic potency of the regimen. The gradient at the bottom of the figure reflects the total estrogenicity of different hormonal formulations, with combinations such as relugolix-CT positioned in the intermediate range, ie, well below traditional high-dose EE-based contraceptives. The position along the gradient is derived from indirect comparisons of estrogen-induced hemostatic changes and should be interpreted cautiously in the absence of head-to-head trials. This conceptual framework underscores the importance of estrogen dose, route, and progestogen type in assessing thrombotic risk [31].Abbreviations: EE, ethinylestradiol; relugolix-CT, relugolix combined therapy
Paper: Venous Thromboembolism Risk Associated With Relugolix-estradiol-norethisterone Acetate Combination Therapy. Jonathan Douxfils, et al. J Endocr Soc. 2026 Feb;10(2). PMC12852993, F2
Pathway figure: Gradient of total estrogenicity of various hormonal combinations used in contraception and hormone therapy
